RHEA:38823: 1-hexadecanoyl-2-(9Z-octadecenoyl)-sn-glycero-3-phosphoethanolamine + N-(acetyl)-sphing-4-enine = 1-(9Z-octadecenoyl)-N-(acetyl)-sphing-4-enine + 1-hexadecanoyl-sn-glycero-3-phosphoethanolamine

Participants:
- 1-hexadecanoyl-2-(9Z-octadecenoyl)-sn-glycero-3-phosphoethanolamine [1-hexadecanoyl-2-(9Z-octadecenoyl)-sn-glycero-3-phosphoethanolamine zwitterion]: CHEBI:73007; formula C39H76NO8P, charge 0; SMILES CCCCCCCC/C=C\CCCCCCCC(=O)O[C@H](COC(=O)CCCCCCCCCCCCCCC)COP(=O)([O-])OCC[NH3+]
- N-(acetyl)-sphing-4-enine [N-acetylsphingosine]: CHEBI:46979; formula C20H39NO3, charge 0; SMILES CCCCCCCCCCCCC/C=C/[C@@H](O)[C@H](CO)NC(C)=O
- 1-(9Z-octadecenoyl)-N-(acetyl)-sphing-4-enine [1-O-oleoyl-N-acetylsphingosine]: CHEBI:76054; formula C38H71NO4, charge 0; SMILES CCCCCCCC/C=C\CCCCCCCC(=O)OC[C@H](NC(C)=O)[C@H](O)/C=C/CCCCCCCCCCCCC
- 1-hexadecanoyl-sn-glycero-3-phosphoethanolamine [1-hexadecanoyl-sn-glycero-3-phosphoethanolamine zwitterion]: CHEBI:73004; formula C21H44NO7P, charge 0; SMILES CCCCCCCCCCCCCCCC(=O)OC[C@@H](O)COP(=O)([O-])OCC[NH3+]
Reaction SMILES (left to right): [H][C@@](COC(=O)CCCCCCCCCCCCCCC)(COP(=O)([O-])OCC[NH3+])OC(=O)CCCCCCC/C=C\CCCCCCCC.CCCCCCCCCCCCC/C=C/[C@@H](O)[C@H](CO)NC(C)=O>>CCCCCCCC/C=C\CCCCCCCC(=O)OC[C@H](NC(C)=O)[C@H](O)/C=C/CCCCCCCCCCCCC.CCCCCCCCCCCCCCCC(=O)OC[C@@H](O)COP(=O)([O-])OCC[NH3+]
Status: approved, chemically balanced.
Specific form of: N-(acetyl)-sphing-4-enine + a 1,2-diacyl-sn-glycero-3-phosphoethanolamine = 1-O-acyl-N-(acetyl)-sphing-4-enine + a 1-acyl-sn-glycero-3-phosphoethanolamine (RHEA:44532)

Enzymes curated in Swiss-Prot (5 proteins, 5 organisms):
- Mus musculus (Mouse): Pla2g15, Lysosomal phospholipase A and acyltransferase (Q8VEB4; physiological direction left-to-right; experimental; PMID:16837646)
- Bos taurus (Bovine): PLA2G15, Lysosomal phospholipase A and acyltransferase (Q8WMP9; physiological direction left-to-right; by similarity)
- Canis lupus familiaris (Dog) (Canis familiaris): PLA2G15, Lysosomal phospholipase A and acyltransferase (Q6XPZ3; physiological direction left-to-right; by similarity)
- Homo sapiens (Human): PLA2G15, Lysosomal phospholipase A and acyltransferase (Q8NCC3; physiological direction left-to-right; by similarity)
- Rattus norvegicus (Rat): Pla2g15, Lysosomal phospholipase A and acyltransferase (Q675A5; physiological direction left-to-right; by similarity)

Literature: PMID:16837646
